Ubiquinone biosynthesis protein COQ7 homolog (COQ7, UniProt Q99807)

Organism: Homo sapiens
Cofactors: 2 Fe3+

Reactions catalysed
2-Hexaprenyl-3-methyl-6-methoxy-1,4 benzoquinone + Oxygen + NADPH + Hydrogen Ion => 2-Hexaprenyl-3-methyl-5-hydroxy-6-methoxy-1,4-benzoquinone + NADP + Water

Function
Involved in lifespan determination in ubiquinone-independent manner. Involved in ubiquinone biosynthesis. Potential central metabolic regulator (By similarity).